ethyl glucuronide
Rattus norvegicus, Comparative Toxicogenomics Database, MeSH C093924

Effects on cell and tissue processes:
- [Sodium Fluoride affects metabolic process] which results in decreased abundance of ethyl glucuronide, in Serum (PMID 34089294)
